MVA pathway and the synthesis of astaxanthin and ergosterol in X
Metallopeptidase Stp1 activates the transcription factor Sre1 in the carotenogenic yeast Xanthophyllomyces dendrorhous. Melissa Gómez, et al. J Lipid Res. 2020 Feb;61(2):229-243. PMC6997601, F2

Overview of the MVA pathway and the synthesis of astaxanthin and ergosterol in X. dendrorhous. The MVA pathway (in blue), astaxanthin (in red), and ergosterol (in green) biosynthesis [adapted from ()]. Arrows represent the catalytic step with the corresponding enzyme-encoding gene in X. dendrorhous (underlined) or in S. cerevisiae. MVA-P, mevalonate-5-phosphate; MVA-PP, mevalonate-5-pyrophosphate; IPP, isopentenyl-pyrophosphate; DMAPP, dimethylallyl-pyrophosphate; GPP, geranyl-pyrophosphate; FPP, farnesyl-pyrophosphate; GGPP, geranylgeranyl-pyrophosphate. The included X. dendrorhous genes, encoded enzymes and GenBank accession numbers (in square brackets) are ERG10, acetyl-CoA C-acetyltransferase [KX267759]; HMGS, HMG-CoA synthase [MK368600]; HMGR, [MK368599]; idi, IPP isomerase [DQ235686]; FPS, FPP synthase [KJ140284]; crtE, GGPP synthase [DQ012943]; crtYB, bifunctional lycopene cyclase/phytoene synthase [DQ016503]; crtI, phytoene desaturase [Y15007]; crtS, astaxanthin synthase [EU713462]; crtR, cytochrome p450 reductase [EU884133]; CYP51, lanosterol 14α-demethylase [KP317478]; and CYP61, C-22 sterol desaturase [JX183240].

Possible Homo sapiens genes, matched automatically to the figure's text: MVK, MVD, KLHL27
